Relations of Homo sapiens S100A7A in Comparative Toxicogenomics Database, through Pathway Commons
Pathway Commons computed the links between genes from records about chemicals. Many just mean that two genes share a chemical or a treatment in the cited papers.

S100A7A is affected by 2,3,7,8-tetrachlorodibenzodioxine [PMID 23152189]; Arsenic [PMID 25304211]; CGP 52608 [PMID 28238834]; Glyphosate [PMID 31874349]; aflatoxin B1 [PMID 27153756]; benzo[a]pyrene [PMID 27901495]; cadmium atom [PMID 35301059]; hydroquinone [PMID 25240866]; nickel atom [PMID 24768652, 25583101]; sodium arsenite [PMID 28595984, 34032870]; sodium dodecyl sulfate [PMID 25240866].
S100A7A is in a complex with RORA.